1',3'-bis-[1-acyl-sn-glycero-3-phospho]-glycerol + an acyl-CoA = 1'-[1,2-diacyl-sn-glycero-3-phospho],3'-[1-acyl-sn-glycero-3-phospho]-glycerol + CoA
Rhea reaction RHEA:39431

Left side:
- 1',3'-bis-[1-acyl-sn-glycero-3-phospho]-glycerol [2,2'-dilysocardiolipin(2−)]: CHEBI:75137; formula C11H18O15P2R2, charge -2; SMILES *C(=O)OC[C@@H](O)COP(=O)([O-])OCC(O)COP(=O)([O-])OC[C@H](O)COC(*)=O
- an acyl-CoA [acyl-CoA(4−)]: CHEBI:58342; formula C22H31N7O17P3SR, charge -4; SMILES [1*]C(=O)SCCNC(=O)CCNC(=O)[C@H](O)C(C)(C)COP(=O)([O-])OP(=O)([O-])OC[C@H]1O[C@@H](n2cnc3c(N)ncnc32)[C@H](O)[C@@H]1OP(=O)([O-])[O-]
Right side:
- 1'-[1,2-diacyl-sn-glycero-3-phospho],3'-[1-acyl-sn-glycero-3-phospho]-glycerol [2-monolysocardiolipin(2−)]: CHEBI:64743; formula C12H17O16P2R3, charge -2; SMILES [1*]C(=O)OC[C@H](COP(=O)([O-])OCC(O)COP(=O)([O-])OC[C@H](O)COC([3*])=O)OC([2*])=O
- CoA [coenzyme A(4−)]: CHEBI:57287; formula C21H32N7O16P3S, charge -4; SMILES CC(C)(COP(=O)([O-])OP(=O)([O-])OC[C@H]1O[C@@H](n2cnc3c(N)ncnc32)[C@H](O)[C@@H]1OP(=O)([O-])[O-])[C@@H](O)C(=O)NCCC(=O)NCCS
Reaction SMILES (left to right): *C(=O)OC[C@@H](O)COP(=O)([O-])OCC(O)COP(=O)([O-])OC[C@H](O)COC(*)=O.[1*]C(=O)SCCNC(=O)CCNC(=O)[C@H](O)C(C)(C)COP(=O)([O-])OP(=O)([O-])OC[C@H]1O[C@@H](N2C=NC3=C2N=CN=C3N)[C@H](O)[C@@H]1OP(=O)([O-])[O-]>>[1*]C(=O)OC[C@H](COP(=O)([O-])OCC(O)COP(=O)([O-])OC[C@H](O)COC([3*])=O)OC([2*])=O.CC(C)(COP(=O)([O-])OP(=O)([O-])OC[C@H]1O[C@@H](N2C=NC3=C2N=CN=C3N)[C@H](O)[C@@H]1OP(=O)([O-])[O-])[C@@H](O)C(=O)NCCC(=O)NCCS
Status: approved, chemically balanced.
General form of 5 reaction(s):
- 1',3'-bis-[1-acyl-sn-glycero-3-phospho]-glycerol + (9Z)-octadecenoyl-CoA = 1'-[1-acyl-2-(9Z)-octadecenoyl-sn-glycero-3-phospho],3'-[1-acyl,2-hydroxy-sn-glycero-3-phospho]-glycerol + CoA (RHEA:37615)
- 1',3'-bis-[1-acyl-sn-glycero-3-phospho]-glycerol + dodecanoyl-CoA = 1'-[1-acyl-2-dodecanoyl-sn-glycero-3-phospho],3'-[1-acyl,2-hydroxy-sn-glycero-3-phospho]-glycerol + CoA (RHEA:37683)
- 1',3'-bis-[1-acyl-sn-glycero-3-phospho]-glycerol + (9Z,12Z)-octadecadienoyl-CoA = 1'-[1-acyl-2-(9Z,12Z)-octadecadienoyl-sn-glycero-3-phospho],3'-[1-acyl,2-hydroxy-sn-glycero-3-phospho]-glycerol + CoA (RHEA:37687)
- 1',3'-bis-[1-acyl-sn-glycero-3-phospho]-glycerol + hexadecanoyl-CoA = 1'-[1-acyl-2-hexadecanoyl-sn-glycero-3-phospho],3'-[1-acyl,2-hydroxy-sn-glycero-3-phospho]-glycerol + CoA (RHEA:37691)
- 1',3'-bis-[1-acyl-sn-glycero-3-phospho]-glycerol + octadecanoyl-CoA = 1'-[1-acyl-2-octadecanoyl-sn-glycero-3-phospho],3'-[1-acyl,2-hydroxy-sn-glycero-3-phospho]-glycerol + CoA (RHEA:37695)

Literature: PMID:15152008
